Complex: DDX58-MAVS-TRAF3-TBK1 complex
Species: Homo sapiens
Database: CORUM
Description: SARS-CoV-2 M protein inhibits the production of type I and III IFNs induced by the cytosolic dsRNA-sensing pathway mediated by RIG-I-MAVS signaling. SARS-CoV-2 M protein prevents the RIG-I-MAVS, MAVS-TBK1, and TRAF3-TBK1 interactions and the formation of the complex containing RIG-I, MAVS, TRAF3, and TBK1. (PMID:33372174)
Synonyms: RIG-I-MAVS-TRAF3-TBK1 complex
Functions: pattern recognition receptor signaling pathway; modulation by virus of host process; positive regulation of type I interferon production; RIG-I signaling pathway; response to dsRNA; innate immune response; defense response to virus
Cell line: HEK293T cells, infected with SeV
Purification: coimmunoprecipitation
Reference: PMID 33372174

Subunits (4):
- MAVS (mitochondrial antiviral signaling protein): Mitochondrial antiviral-signaling protein
- RIGI (RNA sensor RIG-I): Antiviral innate immune response receptor RIG-I
- TBK1 (TANK binding kinase 1): Serine/threonine-protein kinase TBK1
- TRAF3 (TNF receptor associated factor 3): TNF receptor-associated factor 3
